Caption: Flow of data processing in EGENES. The flowchart shows the pipeline used in EGENES. For details of each step, see the text.
Paper: EGENES: Transcriptome-Based Plant Database of Genes with Metabolic Pathway Information and Expressed Sequence Tag Indices in KEGG. Ali Masoudi-Nejad, et al. Plant Physiol. 2007 Jun;144(2):857-866. PMC1914165, F1
Pathway figure: Flow of data processing in EGENES
